Pathway: UDP-alpha-D-glucuronate biosynthesis
Organism: Rhizobium meliloti (strain 1021) (Ensifer meliloti) (Sinorhizobium meliloti)

Class: Nucleotide-sugar biosynthesis

Sub-pathway: UDP-alpha-D-glucuronate from UDP-alpha-D-glucose
Step 1 of 1: UDP-glucose 6-dehydrogenase, gene rkpK (R01082), UniProt O54068, EC 1.1.1.22
  UDP-alpha-D-glucose + 2 NAD(+) + H2O = UDP-alpha-D-glucuronate + 2 NADH + 3 H(+) [RHEA:23596] PMID:9765575
  Evidence for the pathway: curator inference
